C1x-C1y:Z+*-*+O1a:C1y+O2x-C1y+O2x; O1a-O1a:Z-*:C1y-C1y
KEGG reaction class RC00467 (atom-type changes at the reaction centre, the different atoms and the matched atoms)

## Substrate-product pairs
* D-Glucose / 1,3-beta-D-Glucan
* N-Acetyl-D-glucosamine / Chitin
* D-Mannose / 1,4-beta-D-Mannan
* D-Xylose / 1,4-beta-D-Xylan
* 1,4-beta-D-Mannan / 1,4-beta-D-Mannooligosaccharide

## Reactions
* 1,3-beta-D-Glucan + H2O <=> D-Glucose + 1,3-beta-D-Glucan (R00308)
* Chitin + H2O <=> N-Acetyl-D-glucosamine + Chitin (R01206)
* 1,4-beta-D-Mannan + (n-1) H2O <=> n D-Mannose (R01332)
* D-Xylose + 1,4-beta-D-Xylan <=> 1,4-beta-D-Xylan + H2O (R01433)
* 1,4-beta-D-Mannan + H2O <=> 1,4-beta-D-Mannooligosaccharide + 1,4-beta-D-Mannan (R08612)

## Pathways
* Fructose and mannose metabolism (rn00051)
* Starch and sucrose metabolism (rn00500)
* Amino sugar and nucleotide sugar metabolism (rn00520)
* Metabolic pathways (rn01100)

## Orthologs
* chitinase [EC:3.2.1.14] (K01183)
* xylan 1,4-beta-xylosidase [EC:3.2.1.37] (K01198)
* glucan endo-1,3-beta-D-glucosidase [EC:3.2.1.39] (K01199)
* glucan 1,3-beta-glucosidase [EC:3.2.1.58] (K01210)
* mannan endo-1,4-beta-mannosidase [EC:3.2.1.78] (K01218)
* bifunctional chitinase/lysozyme [EC:3.2.1.14 3.2.1.17] (K13381)
* xylan 1,4-beta-xylosidase [EC:3.2.1.37] (K15920)
* mannan endo-1,4-beta-mannosidase [EC:3.2.1.78] (K19355)
* glucan endo-1,3-beta-glucosidase 1/2/3 [EC:3.2.1.39] (K19891)
* glucan endo-1,3-beta-glucosidase 4 [EC:3.2.1.39] (K19892)
* glucan endo-1,3-beta-glucosidase 5/6 [EC:3.2.1.39] (K19893)
* basic endochitinase B [EC:3.2.1.14] (K20547)
* xylan 1,4-beta-xylosidase [EC:3.2.1.37] (K22268)
* exo-chitodextrinase (reducing end) [EC:3.2.1.231] (K29107)
